Sulindac Action Pathway
Source: PathBank, through Pathway Commons. Organism: Homo sapiens.
Genes (29): AKR1C3, ALOX12, ALOX12B, ALOX15, ALOX15B, ALOX5, CBR1, CYP2B6, CYP2C8, CYP2E1, CYP2J2, CYP2U1, CYP4A11, CYP4F2, CYP4F3, CYP4F8, EPHX2, GGT1, GPX1, LTA4H, LTC4S, PLA2G4B, PRXL2B, PTGDS, PTGES, PTGIS, PTGS1, PTGS2, TBXAS1
Small molecules (65): (5Z,11Z,14Z)-8,9-dihydroxyicosatrienoic acid; (5Z,8Z,11Z)-14,15-dihydroxyicosatrienoic acid; (5Z,8Z,14Z)-11,12-dihydroxyicosatrienoic acid; 1-myristoyl-sn-glycero-3-phosphocholine; 11,12,15-THETA; 11,12-EET; 11,14,15-trihydroxy-(5Z,8Z,12E)-icosatrienoic acid; 11-dehydro-thromboxane B2; 11-epi-prostaglandin F2alpha; 11H-14,15-EETA; 12(R)-HETE; 12(R)-HPETE; 12(S)-HETE; 12(S)-HPETE; 12-dehydro-leukotriene B4; 12-oxo-ETE; 13,14-dihydro-Delta(12)-prostaglandin J2; 14,15-EET; 15(S)-HETE; 15(S)-HPETE; 15-deoxy-Delta(12,14)-prostaglandin J2; 15H-11,12-EETA; 16(R)-HETE; 19(S)-HETE; 2,3-dinor-8-epi-prostaglandin F1alpha; 2,3-dinor-8-epi-prostaglandin F2alpha; 20-HETE; 20-hydroxy-20-oxoleukotriene B4; 20-hydroxy-leukotriene B4; 5(S)-HETE; 5,6-DHET; 5,6-EET; 5,6-Ep-15S-HETE; 5-HPETE; 5-oxo-ETE; 6-oxoprostaglandin E1; 6-oxoprostaglandin F1alpha; 8(S)-HETE; 8(S)-HPETE; 8,9-EET; 8beta-prostane; L-glutamic acid; Lecithin; PC(14:0/20:4(5Z,8Z,11Z,14Z)); arachidonic acid; dioxygen; glutathione; glutathione disulfide; leukotriene A4; leukotriene B4; leukotriene C4; leukotriene D4; prostaglandin A2; prostaglandin B2; prostaglandin C2; prostaglandin D2; prostaglandin E2; prostaglandin F2alpha; prostaglandin G2; prostaglandin H2; prostaglandin I2; prostaglandin J2; thromboxane A2; thromboxane B2; water
Pathway Commons derived these pairs by rule from the database's reactions. Any PMIDs belong to those reactions, and may not test the pair.

Binary relations derived from the pathway's reactions:
- ALOX15 catalyses a step that precedes the step catalysed by GPX1 [PMID 1662607, 2217179, 2318885, 2377602, 2501828, 6816802 and 6 more].
- ALOX5 catalyses a step that precedes the step catalysed by GPX1 [PMID 3006030, 3118366, 3164719, 6816802, 8428933, 10549853 and 3 more]; LTA4H [PMID 1897988, 2995393, 3006030, 3118366, 3164719, 6322165 and 13 more].
- PLA2G4B catalyses a step that precedes the step catalysed by ALOX12, ALOX15, ALOX15B, ALOX5.
- PTGDS catalyses a step that precedes the step catalysed by AKR1C3 [PMID 8093029].
- PTGS1 catalyses a step that precedes the step catalysed by PTGES [PMID 1907252, 10922363, 11847219, 14511332]; PTGIS [PMID 1380156, 1907252, 2120373, 2491846, 4514999, 7947975 and 4 more]; PTGS2 [PMID 1380156, 4514999, 4521806, 4776443, 7947975, 9139685 and 9 more]; TBXAS1 [PMID 945611, 1380156, 1907252, 4514999, 7925341, 7947975 and 4 more].
- PTGS2 catalyses a step that precedes the step catalysed by PTGES [PMID 1907252, 10922363, 11847219, 14511332, 16373578]; PTGIS [PMID 1380156, 1907252, 2120373, 2491846, 4514999, 7947975 and 5 more]; PTGS1 [PMID 1380156, 4514999, 4521806, 4776443, 7947975, 9139685]; TBXAS1 [PMID 945611, 1380156, 4514999, 7925341, 7947975, 9139685 and 4 more].
- 5-HPETE is consumed under control of ALOX5, GPX1.
- Each of Lecithin, PC(14:0/20:4(5Z,8Z,11Z,14Z)), 1-myristoyl-sn-glycero-3-phosphocholine is consumed under control of PLA2G4B.
- 11,12-EET is consumed under control of EPHX2.
- dioxygen is consumed under control of CYP2U1, CYP4A11, CYP4F8.
- prostaglandin E2 is consumed under control of CBR1 [PMID 7005231, 18493841].
- prostaglandin H2 is consumed under control of PRXL2B [PMID 18006499, 20950588]; PTGDS [PMID 20667974]; PTGES [PMID 10922363, 12835322, 18682561]; PTGIS [PMID 15115769, 17641676]; TBXAS1 [PMID 7925341, 11297515, 11465543, 18264100].
- prostaglandin D2 is consumed under control of AKR1C3 [PMID 3862115, 15047184, 19010312, 19997560, 20036328].
- 15(S)-HPETE is consumed under control of CYP2C8; GPX1 [PMID 2501828].
- leukotriene B4 is consumed under control of CYP4F2 [PMID 9539102, 9799565].
- leukotriene A4 is consumed under control of LTA4H [PMID 2995393, 6490615]; LTC4S [PMID 7937884, 8052639].
- arachidonic acid is consumed under control of ALOX12B [PMID 30258081]; ALOX12 [PMID 17027136]; ALOX15B, CYP2E1, CYP2J2, CYP2U1, CYP4F8, PLA2G4B; ALOX15 [PMID 8305483, 23872364]; ALOX5 [PMID 18295198, 18951527, 30258081]; CYP2B6, CYP2C8 [PMID 12675279]; CYP4A11, CYP4F3 [PMID 30259074]; PTGS1 [PMID 9266823, 10718109, 12538810, 12545150, 16141368, 20933508]; PTGS2 [PMID 8621535, 9266823, 10718109, 12538810, 18297109, 21857970 and 1 more].
- glutathione is consumed under control of GPX1 [PMID 10833429, 10919671, 12398934, 12829378, 23152058, 25047527]; LTC4S.
- leukotriene C4 is consumed under control of GGT1 [PMID 6122208, 21447318].
- prostaglandin G2 is consumed under control of PTGS1, PTGS2 [PMID 1380156, 4514999, 7947975, 9139685].
- Each of 11H-14,15-EETA, 15H-11,12-EETA is consumed under control of CYP2C8.
- Each of 14,15-EET, 5,6-EET, 8,9-EET is consumed under control of EPHX2 [PMID 12468260, 15096040].
- 5-HPETE is used to produce 5(S)-HETE, glutathione disulfide, leukotriene A4.
- Each of Lecithin, PC(14:0/20:4(5Z,8Z,11Z,14Z)) is used to produce 1-myristoyl-sn-glycero-3-phosphocholine, arachidonic acid.
- 11,12-EET is used to produce (5Z,8Z,14Z)-11,12-dihydroxyicosatrienoic acid.
- dioxygen is used to produce 20-HETE, water.
- prostaglandin E2 is used to produce prostaglandin F2alpha [PMID 7005231, 18493841]; prostaglandin A2 [PMID 2717650, 5903721].
- prostaglandin I2 is used to produce 6-oxoprostaglandin F1alpha [PMID 15115769].
- prostaglandin H2 is used to produce prostaglandin E2 [PMID 10922363, 12835322, 18682561]; prostaglandin I2 [PMID 15115769, 17641676]; prostaglandin F2alpha [PMID 10622721, 14979715, 16475787, 18006499, 20950588]; prostaglandin D2 [PMID 11672424, 12627223, 20667974]; thromboxane A2 [PMID 7925341, 11465543].
- prostaglandin D2 is used to produce prostaglandin J2 [PMID 11907120]; 11-epi-prostaglandin F2alpha [PMID 3862115, 15047184].
- 12(S)-HPETE is used to produce 12(S)-HETE [PMID 6816802, 8428933, 11115402]; 12-oxo-ETE.
- thromboxane A2 is used to produce thromboxane B2 [PMID 1059088, 11297515].
- 15(S)-HPETE is used to produce 15(S)-HETE [PMID 2501828]; 11H-14,15-EETA, 15H-11,12-EETA, 5,6-Ep-15S-HETE, glutathione disulfide.
- 20-hydroxy-leukotriene B4 is used to produce 20-hydroxy-20-oxoleukotriene B4.
- leukotriene B4 is used to produce 20-hydroxy-leukotriene B4 [PMID 9539102, 9799565]; 12-dehydro-leukotriene B4 [PMID 8394361, 8576264, 9461497].
- leukotriene A4 is used to produce leukotriene B4 [PMID 2995393, 6490615]; leukotriene C4 [PMID 7937884, 8052639].
- arachidonic acid is used to produce 11,12-EET, 12(R)-HPETE, 12(S)-HPETE, 14,15-EET, 15(S)-HPETE, 16(R)-HETE, 19(S)-HETE, 20-HETE, 5,6-EET, 5-HPETE, 8(S)-HPETE, 8,9-EET, 8beta-prostane, Lecithin, PC(14:0/20:4(5Z,8Z,11Z,14Z)), prostaglandin G2, water.
- glutathione is used to produce 15(S)-HETE, 5(S)-HETE, glutathione disulfide, leukotriene C4.
- leukotriene C4 is used to produce L-glutamic acid; leukotriene D4 [PMID 6122208, 21447318].
- prostaglandin J2 is used to produce 13,14-dihydro-Delta(12)-prostaglandin J2 [PMID 11907120].
- prostaglandin C2 is used to produce prostaglandin B2 [PMID 234423, 11301410].
- prostaglandin G2 is used to produce prostaglandin H2 [PMID 1380156, 4514999, 7947975, 9139685].
- prostaglandin A2 is used to produce prostaglandin C2 [PMID 234423, 11301410].
- 13,14-dihydro-Delta(12)-prostaglandin J2 is used to produce 15-deoxy-Delta(12,14)-prostaglandin J2 [PMID 11907120].
- 6-oxoprostaglandin F1alpha is used to produce 6-oxoprostaglandin E1.
- 5(S)-HETE is used to produce 5-oxo-ETE [PMID 1326548].
- thromboxane B2 is used to produce 11-dehydro-thromboxane B2 [PMID 3461463, 3823488, 8200461].
- 8beta-prostane is used to produce 2,3-dinor-8-epi-prostaglandin F1alpha, 2,3-dinor-8-epi-prostaglandin F2alpha.
- 11H-14,15-EETA is used to produce 11,14,15-trihydroxy-(5Z,8Z,12E)-icosatrienoic acid.
- 12(R)-HPETE is used to produce 12(R)-HETE [PMID 6816802, 8428933, 11115402].
- 14,15-EET is used to produce (5Z,8Z,11Z)-14,15-dihydroxyicosatrienoic acid [PMID 12468260, 15096040].
- 15H-11,12-EETA is used to produce 11,12,15-THETA.
- 5,6-EET is used to produce 5,6-DHET [PMID 12468260, 15096040].
- 8(S)-HPETE is used to produce 8(S)-HETE.
- 8,9-EET is used to produce (5Z,11Z,14Z)-8,9-dihydroxyicosatrienoic acid [PMID 12468260, 15096040].
- 5,6-Ep-15S-HETE is used to produce leukotriene A4.
- 1-myristoyl-sn-glycero-3-phosphocholine is used to produce Lecithin, PC(14:0/20:4(5Z,8Z,11Z,14Z)).
- AKR1C3 controls production of 11-epi-prostaglandin F2alpha [PMID 3862115, 15047184].
- ALOX12 controls production of 12(S)-HPETE [PMID 2217179, 2318885, 2377602, 8334154].
- ALOX12B controls production of 12(R)-HPETE [PMID 9618483].
- ALOX15 controls production of 15(S)-HPETE [PMID 1662607, 8334154, 11839751, 17662651, 18570379].
- ALOX15B controls production of 8(S)-HPETE.
- ALOX5 controls production of 5-HPETE; leukotriene A4 [PMID 3006030, 3118366, 3164719].
- CBR1 controls production of prostaglandin F2alpha [PMID 7005231, 18493841].
- CYP2B6 controls production of 11,12-EET [PMID 8651708]; 14,15-EET, 5,6-EET, 8,9-EET [PMID 8631948, 8651708, 8913342, 11451964].
- CYP2C8 controls production of 11,12,15-THETA, 11,14,15-trihydroxy-(5Z,8Z,12E)-icosatrienoic acid, 11H-14,15-EETA, 15H-11,12-EETA, 16(R)-HETE.
- Each of CYP2E1, CYP2J2 controls production of 19(S)-HETE.
- CYP2U1 controls production of 19(S)-HETE, water; 20-HETE [PMID 9618440, 12432928, 14660610, 15258110, 15611369].
- CYP4A11 controls production of water; 20-HETE [PMID 9618440, 12432928, 14660610, 15258110, 15611369, 30259074].
- CYP4F2 controls production of 20-hydroxy-leukotriene B4 [PMID 9539102, 9799565].
- CYP4F3 controls production of 20-HETE [PMID 30259074].
- CYP4F8 controls production of 20-HETE, water.
- EPHX2 controls production of (5Z,11Z,14Z)-8,9-dihydroxyicosatrienoic acid, (5Z,8Z,11Z)-14,15-dihydroxyicosatrienoic acid, (5Z,8Z,14Z)-11,12-dihydroxyicosatrienoic acid, 5,6-DHET [PMID 12468260, 15096040].
- GGT1 controls production of L-glutamic acid; leukotriene D4 [PMID 6122208, 21447318].
- GPX1 controls production of 15(S)-HETE [PMID 2501828]; glutathione disulfide; 5(S)-HETE [PMID 6816802, 8428933, 10549853, 11115402].
- LTA4H controls production of leukotriene B4 [PMID 2827578, 2995393, 6490615, 17371808, 20840853].
- LTC4S controls production of leukotriene C4 [PMID 7937884, 8052639, 10666225].
- PLA2G4B controls production of 1-myristoyl-sn-glycero-3-phosphocholine, Lecithin, PC(14:0/20:4(5Z,8Z,11Z,14Z)), arachidonic acid.
- PRXL2B controls production of prostaglandin F2alpha [PMID 18006499, 20950588].
- PTGDS controls production of prostaglandin D2 [PMID 20667974].
- PTGES controls production of prostaglandin E2 [PMID 10922363, 12835322, 17369862, 18682561, 19428335, 20042640].
- PTGIS controls production of prostaglandin I2 [PMID 15115769, 17641676].
- Each of PTGS1, PTGS2 controls production of prostaglandin H2 [PMID 1380156, 4514999, 7947975, 9139685]; prostaglandin G2 [PMID 4521806, 4776443].
- TBXAS1 controls production of thromboxane A2 [PMID 7925341, 11465543].
- Each of 5-HPETE, 15(S)-HPETE, leukotriene A4 reacts with glutathione.
- dioxygen reacts with arachidonic acid.
- arachidonic acid reacts with 1-myristoyl-sn-glycero-3-phosphocholine.